Nrf2 in Parkinson’s Disease: Toward New Perspectives
Role of Nrf2 in Parkinson’s Disease: Toward New Perspectives. Xin-xing Yang, et al. Front Pharmacol. 2022;13:919233. PMC9263373, F1

Nrf2 signaling pathway. The relative positions of the Neh domains of transcription factor Nrf2 are shown. The Neh2 structural domain containing multiple lysine residues at the N terminus is present with a high affinity of ETGE motif and a lower affinity of DLG motif. Keap1 is a sparse group-rich protein that inhibits Nrf2. Keap1 degrades Nrf2 through polyubiquitination and phosphorylation modification of Nrf2. In the organism, Nrf2 is bound to the cytoplasm by Keap1, and only when the cysteine residues of Keap1 are modified to cause conformational changes, Nrf2 is released into the nucleus and binds to the ARE to promote the expression of the target genes NQO1 and HO-1.
